ADCK2 (aarF domain containing kinase 2)
Signalling relations curated in SPIKE. Organism: Homo sapiens.

- Upstream: MYC activates (+) ADCK2 by transcription regulation. MYC putative target genes [Zeller 2006, PMID 17093053]